Caption: Human cytomegalovirus infection pathway, the important target genes were mainly distributed in the P13K-AKT signaling pathway, the NF-kB signaling pathway, the MAPK signaling pathway, the JAK/STAT signaling pathway. Arrows represented activation impact, T-arrows represented inhibition impact, and segment showed activation or inhibition impact.
Paper: A System Bioinformatics Approach Predicts the Molecular Mechanism Underlying the Course of Action of Radix Salviae Reverses GBM Effects. Sun Jiaojiao, et al. Evid Based Complement Alternat Med. 2021;2021:1218969. PMC8825271, F6
Pathway figure: System Bioinformatics Approach Predicts the Molecular Mechanism Underlying the Course of Action of Radix Salviae Reverses GBM Effects
